# FapR regulon

Organism: Macrococcus caseolyticus JCSC5402
Source: RegPrecise 3
Regulator type: Transcription factor
Regulation mode: repressor
Size: 10 genes in 5 operons
Method: comparative genomics reconstruction; positions are relative to the first gene's start codon

Regulated operons:
- accB-accC. Site: ATTAGTAGCTAGTCTTAAA at -41 (score 5.5). Genes: accB (MCCL_1173): acetyl-CoA carboxylase biotin carboxyl carrier subunit; accC (MCCL_1172): biotin carboxylase subunit of acetyl-CoA carboxylase.
- fabI. Site: TTTAGTAGTAGGTACTAGA at -45 (score 5.3). Genes: fabI (MCCL_0625): enoyl-[acyl-carrier-protein] reductase.
- fabH-fabF. Site: ATTAGTACCAGATACTAAA at -42 (score 5.8). Genes: fabH (MCCL_0603): 3-oxoacyl-[acyl-carrier-protein] synthase III; fabF (MCCL_0604): 3-oxoacyl-[acyl-carrier-protein] synthase II.
- desA. Site: ATTAGTACTAGGTAATAAT at -100 (score 5.8). Genes: desA (MCCL_0154): Omega-6 fatty acid desaturase.
- fapR-plsX-fabD-fabG. Site: ATTAAGACCAACTACTAAT at -34 (score 5.5). Genes: fapR (MCCL_0813): transcriptional regulator of fatty acid biosynthesis; plsX (MCCL_0814): fatty acid/phospholipid synthesis protein PlsX; fabD (MCCL_0815): malonyl CoA-acyl carrier protein transacylase; fabG (MCCL_0816): 3-oxoacyl-(acyl-carrier protein) reductase.

Biological process: Fatty acid biosynthesis
Effector: Malonyl-CoA; Malonyl-ACP
Regulator family: FapR
Regulator locus tag: MCCL_0813
Regulog: FapR - Staphylococcaceae
